Candidate Homo sapiens genes, from OCR of the figure and alias matching: HMGB1, TLR4, MYD88, TRAF6

Paper: PMC4439968
Pathway figure: Toll-like receptor 4 signaling pathway
